Kinetic measurements of one enzymatic reaction
Homo sapiens: aldehyde reductase (EC 1.1.1.21).
  - forward direction; rate law Sequential ordered Bi Bi; recombinant; pH 7, 25 °C; concentration(NADPH) 0.0001 M, kcat 0.8833 s^-1, Km(Formaldehyde) 0.0204 M, kcat/Km(Formaldehyde) 36.67 M^-1 s^-1

Reaction: H+ + NADPH + Formaldehyde <-> Methanol + NADP+ (SABIO-RK)
MetaNetX Reaction: MNXR130070